Formation of the cytosolic BSK 'scaffolding complex'

Organism: Drosophila melanogaster
Source: Reactome R-DME-209397

Part of: Imd pathway; JNK signalling

Spatzle (SPZ) dimer binding leads to Toll (TL) receptor homodimerisation and activation.
PMID: 15199954

Steps in order, forming a cycle whose starting point here is arbitrary:

(1) Scaffolding protein CKA binds BSK and phosphorylated HEP kinases
The multidomain scaffolding protein, connector of kinase to AP-1 (CKA) binds phosphorylated Hemipterous (HEP) and the MAP kinase/JNK orthologue, Basket (BSK).
Phospho HEP + BSK + CKA => BSK:CKA:Phospho HEP
Location: cytosol
Where:
  Phospho HEP: with O-phospho-L-serine at 348, O-phospho-L-threonine at 352
  BSK:CKA:Phospho HEP = complex of BSK, Phospho HEP, CKA
PMID: 11865058
Follows, from another pathway: HEP is phosphorylated and activated by Phospho TAK1:TAB2 kinase complex (in Activation of the IkappaB kinase complex, KEY:IRD5 dimer:KEY); RAC1:GTP and MSN activate HEP (in Activation of RAC1:GTP by FZ:DSH complex)
Followed by: step 2

(2) BSK is phosphorylated and activated by phosphorylated HEP kinase
Basket (BSK) is phosphorylated and activated when residues Thr181 and Tyr183 (Thr183 an Tyr185 in human JNK1) are phosphorylated by dual-specificity kinase, Hemipterous (HEP).
2 ATP + BSK:CKA:Phospho HEP => Phospho BSK:CKA:Phospho HEP + 2 ADP
Location: cytosol
Catalyst: BSK:CKA:Phospho HEP, protein serine/threonine/tyrosine kinase activity (active unit: Phospho HEP) (EC 2.7.12.1)
Where:
  Phospho BSK:CKA:Phospho HEP = complex of Phospho HEP, Phospho BSK, CKA
  Phospho BSK: with O-phospho-L-threonine at 181, O4'-phospho-L-tyrosine at 183
PMID: 8946915, 8137421, 11865058, 17192257
Followed by: step 3

(3) CKA is phosphorylated by phosphorylated BSK kinase
The scaffolding protein CKA is phosphorylated by phosphorylated Basket (BSK) kinase.
ATP + Phospho BSK:CKA:Phospho HEP => ADP + Phospho BSK:Phospho CKA:Phospho HEP
Location: cytosol
Catalyst: Phospho BSK:CKA:Phospho HEP, protein serine/threonine kinase activity (active unit: Phospho BSK) (EC 2.7.11.-)
Where:
  Phospho BSK:Phospho CKA:Phospho HEP = complex of Phospho HEP, Phospho BSK, Phospho CKA
PMID: 11865058
Followed by: step 4

(4) Phosphorylated BSK kinase dissociates from CKA scaffolding protein
The phosphorylation of the scaffold protein CKA probably results in a conformational change resulting in the dissociation of the phosphorylated Basket (BSK) kinase.
Phospho BSK:Phospho CKA:Phospho HEP => Phospho BSK + Phospho CKA:Phospho HEP
Location: cytosol
Where:
  Phospho CKA:Phospho HEP = complex of Phospho HEP, Phospho CKA
PMID: 11865058
Followed by: step 5
Leads on, in another pathway, to: Phosphorylated BSK kinase transports from the cytosol to the nucleus (in Formation of the nuclear AP-1 transcription factor 'scaffolding complex')

(5) Phosphorylated BSK kinase is dephosphorylated and deactivated by PUC phosphatase
The JUN kinase phosphatase Puckered (PUC) dephosphorylates and consequently deactivates the phosphorylated Basket (BSK) kinase. The gene that encodes PUC is a target of the AP-1 transcription factor making this interaction part of a regulatory negative feedback loop.
Phospho BSK => BSK + 2 Pi
Location: cytosol
Catalyst: PUC, JUN kinase phosphatase activity (EC 3.1.3)
PMID: 9472024
Followed by: step 1

Genes (4): Cka, bsk, hep, puc